Reaction catalysed:
- CDP-choline + an N-acylsphing-4-enine = a sphingomyelin + CMP + H(+)
Rhea reactions: CDP-choline + an N-acylsphing-4-enine = a sphingomyelin + CMP + H(+) (RHEA:16273)

This is EC 2.7.8.3, ceramide cholinephosphotransferase.
Class: Transferases (EC 2.-.-.-) > Transferring phosphorus-containing groups (EC 2.7.-.-) > Transferases for other substituted phosphate groups (EC 2.7.8.-)
